Possible Homo sapiens genes, matched automatically to the figure's text: APOA1, YWHAZ, IGHG1, MAPK13, GRB2, ADAM10, YWHAE, LPL, FASN, ARRB2, MGLL, PNLIP, PSEN2, ARHGEF6, LIPF, NOTCH1

Caption: Orlistat from PxEA perspective. The subnetwork shows how the targets of Orlistat are connected to the nearest pathway protein for the pathways shared between T2D and AD. For clarity, only the pathways that are proximal to the drug are shown. Blue rectangles represent pathways, circles represent drug targets (orange) or proteins on the shortest path to the nearest pathway gene (gray). Blue dashed lines denote pathway membership, solid lines are protein interactions. The interactions between the drug and its targets are shown in dashed orange lines and the interactions between the drug targets and their neighbors are highlighted with solid orange lines.
Paper: Proximal Pathway Enrichment Analysis for Targeting Comorbid Diseases via Network Endopharmacology. Joaquim Aguirre-Plans, et al. Pharmaceuticals (Basel). 2018 Sep;11(3):61. PMC6160959, F5
Pathway figure: Orlistat from PxEA perspective
